Pathway figure: Metabolic pathway of verapamil
Paper: Rapid Solid-Phase Extraction Method to Quantify [11C]-Verapamil, and its [11C]-Metabolites, in Human and Macaque Plasma. JD. Unadkat, et al. Nucl Med Biol. ;35(8):911-917. PMC2740738, F1

Caption: Metabolic pathway of verapamil. In humans and M. nemestrina, only verapamil, D-617, and the polar metabolites (identity unknown) were detectable.
